Mtmr1 (MGI:MGI:1858271)
Organism: Mus musculus
Type: Gene Ontology causal activity model

Annotated activities:
- Mtmr1 has phosphatidylinositol-3-phosphate phosphatase activity [PMID 12217958]
Other statements:
- Mtmr1 (located in cytoplasm) [PMID 12217958]
- Mtmr1 (located in plasma membrane) [PMID 12217958]